Pathway figure: Targeting Bone Remodeling by Isoflavone and 3,3′-Diindolylmethane in the Context of Prostate Cancer Bone Metastasis
Paper: Targeting Bone Remodeling by Isoflavone and 3,3′-Diindolylmethane in the Context of Prostate Cancer Bone Metastasis. Yiwei Li, et al. PLoS One. 2012;7(3):e33011. PMC3296768, F5
Possible Homo sapiens genes, matched automatically to the figure's text: AR, TES, ELK1, WHCR, SLC10A2, FOS, SKI, NES, RARB, NRCAM
Possible Mus musculus genes, matched automatically to the figure's text: Ar, Tes, Ofa, Apo, Slc10a2, Fos, Ski, Nes, Rarb, Sta, Nrcam

Caption: BR-DIM regulated the molecules in RANKL signaling (A), prostate cancer signaling (B), and signal transduction networks (C, D) analyzed by microarray and Ingenuity Pathway analysis in C4-2B cells. Red indicates up-regulated molecules while green specifies down-regulated molecules. The figures were automatically created by Ingenuity Pathway Analysis software.
